Curated chemical-gene interactions, Comparative Toxicogenomics Database
Organism: organism not stated

The compound results in decreased activity of protein:
- ACHE (PMID 19356307)
- HMGCR (PMID 8169651)

The compound binds to protein:
- CYP2B6 (PMID 29723517)

Effects on cell and tissue processes:
- the compound affects cholesterol biosynthetic process, in Liver (PMID 8169651)
- [the compound affects cholesterol biosynthetic process] which results in decreased abundance of Cholesterol, in Serum (PMID 8169651)
- the compound results in increased detoxification (PMID 10082788)
- [the compound results in increased detoxification] which results in increased metabolism of Carcinogens (PMID 10082788)

Compound: Limonene (MeSH D000077222)
